Compound: Dehydroepiandrosterone sulfate
KEGG compound C04555
Also called: 3beta-Hydroxyandrost-5-en-17-one 3-sulfate; DHEA sulfate

[Properties]
* Formula: C19H28O5S
* Exact mass: 368.1657
* Mol weight: 368.49

[Reactions]
* Dehydroepiandrosterone sulfate + H2O <=> Dehydroepiandrosterone + Sulfate (R03404, EC 3.1.6.2)
* 3'-Phosphoadenylyl sulfate + Dehydroepiandrosterone <=> Adenosine 3',5'-bisphosphate + Dehydroepiandrosterone sulfate (R03405, EC 2.8.2.2)

[Pathways]
* Steroid hormone biosynthesis (map00140)
* Metabolic pathways (map01100)
* Bile secretion (map04976)

[Classification]
* Compounds with biological roles > Hormones and transmitters > Steroid hormones > Androgens
* Lipids > ST  Sterol lipids > ST02 Steroids > ST0202 C19 steroids (androgens) and derivatives
* Lipids > ST  Sterol lipids > ST05 Steroid conjugates > ST0502 Sulfates

[Cross-references]
* CAS: 651-48-9
* PubChem: 7160
* ChEBI: 16814
* LIPIDMAPS: LMST05020010
* PDB-CCD: ZWY[PDBj]
* J-GLOBAL: J412.303D
